Argininosuccinate synthase (gene ARGG, UniProt A7ZDF2, HMDBP12507); also called Citrulline--aspartate ligase

Organism: Campylobacter concisus 13826
EC: 6.3.4.5
Domains: Arginosuc_synth (PF00764)

Reactions
Adenosine triphosphate + Citrulline + L-Aspartic acid = Adenosine monophosphate + Pyrophosphate + Argininosuccinic acid (experimental data; R01954)

Associated metabolites
Carbamoyl

Pathways
Alanine, aspartate and glutamate metabolism (map00250); Arginine biosynthesis (map00220); Biosynthesis of amino acids (map01230); Biosynthesis of secondary metabolites (map01110); L-arginine biosynthesis

Gene Ontology
Biological process: arginine biosynthetic process
Cellular component: cytoplasm
Molecular function: ATP binding; argininosuccinate synthase activity